SERPINE1: innate immunity interactions
Curated in InnateDB. Organism: Homo sapiens.

- HIF1A interacts with SERPINE1 (physical association; SERPINE1 dna). electrophoretic mobility supershift assay, hepatocyte, hepatoma cell line, PMID 15968405
- REL interacts with SERPINE1 (physical association; SERPINE1 dna). chromatin immunoprecipitation assay, squamous epithelial cell, head and neck squamous cell carcinoma cell line, PMID 27132513
- SMAD3 interacts with SERPINE1 (physical association; SERPINE1 dna). unspecified method, PMID 10092624; unspecified method, PMID 9765209; unspecified method, PMID 17761371; electrophoretic mobility supershift assay, hepatocyte, hepatoma cell line, PMID 9606191; chromatin immunoprecipitation assay, epithelial cell of lung, lung adenocarcinoma cell line, PMID 21625455
- SMAD3 interacts with SERPINE1 (transcriptional regulation; SERPINE1 dna). electrophoretic mobility shift assay, PMID 10092624
- SMAD4 interacts with SERPINE1 (physical association; SERPINE1 dna). unspecified method, PMID 10092624; unspecified method, PMID 9765209; electrophoretic mobility supershift assay, hepatocyte, hepatoma cell line, PMID 9606191; electrophoretic mobility supershift assay, epithelial cell, embryonic kidney cell line, PMID 10092624; chromatin immunoprecipitation assay, hepatocyte, hepatoma cell line, PMID 19139564
- SMAD4 interacts with SERPINE1 (transcriptional regulation; SERPINE1 dna). electrophoretic mobility shift assay, PMID 10092624
- SMAD7 interacts with SERPINE1 (physical association; SMAD7 dna, SERPINE1 dna). chromatin immunoprecipitation assay, epithelial cell, hepatoma cell, PMID 17438144
- TP63 interacts with SERPINE1 (physical association; SERPINE1 dna). chromatin immunoprecipitation assay, squamous epithelial cell, head and neck squamous cell carcinoma cell line, PMID 27132513
- TP73 interacts with SERPINE1 (physical association; SERPINE1 dna). chromatin immunoprecipitation assay, squamous epithelial cell, head and neck squamous cell carcinoma cell line, PMID 27132513